Regulon: T-box(Lys) regulon
Species: Bacillus cereus ATCC 14579
Database: RegPrecise 3
Biological process: Amino acid metabolism
Effector: Lys-tRNA
Regulator family: RF00230
Regulog: T-box(Lys) - Bacillales
Regulator type: RNA regulatory element
Size: 1 genes in 1 operons
Method: comparative genomics reconstruction; positions are relative to the first gene's start codon

Regulated operons:
- lysS. Element: TTAAGGCATAGAAGA... at -337 (score 99.9). Genes: lysS (BC2535): Lysyl-tRNA synthetase (class I) (EC 6.1.1.6).
